D-erythro-D-gluco-octose 8-phosphate (cpd32333) in ModelSEED biochemistry

formula C8H15O11P, charge -2, mass 318.174; SMILES O=P([O-])([O-])OC[C@@H](O)[C@@H](O)C1O[C@H](O)[C@H](O)[C@@H](O)[C@@H]1O; InChIKey QXEOPFWGTBQGMN-JIJFMMSKSA-L

Synonyms: octose 8-phosphate

MetaCyc CPD-17016

Formed in:
- aldehydo-octose 8-phosphate <=> D-erythro-D-gluco-octose 8-phosphate (rxn44934)
Consumed in:
- ATP + D-erythro-D-gluco-octose 8-phosphate <=> ADP + H+ + D-erythro-D-gluco-octose alpha-1,8-bisphosphate (rxn43335)